Organism: Homo sapiens
Type: enzyme
EC: 2.3.2.26
Location: Cell membrane; Cytoplasm; Peripheral membrane protein
General function: Involved in acid-amino acid ligase activity
Specific function: E3 ubiquitin-protein ligase which accepts ubiquitin from an E2 ubiquitin-conjugating enzyme in the form of a thioester and then directly transfers the ubiquitin to targeted substrates. Involved in the pathway leading to the degradation of VEGFR- 2/KDFR, independently of its ubiquitin-ligase activity. Monoubiquitinates IGF1R at multiple sites, thus leading to receptor internalization and degradation in lysosomes. Polyubiquitinates the tumor suppressor PTEN and thus targets PTEN for proteasomal degradation. Regulates tumorigenesis in a PTEN- dependent manner. Is involved in ubiquitination of ERBB4 intracellular domain E4ICD. Involved in the budding of many viruses
Domains: HECT (PF00632), WW (PF00397)

Associated metabolites:
Adenosine monophosphate; Pyrophosphate; Adenosine triphosphate; Phosphate

Gene Ontology:
Component: intracellular; cell part
Function: protein binding; acid-amino acid ligase activity; ligase activity, forming carbon-nitrogen bonds; ligase activity; catalytic activity; binding
Process: metabolic process; macromolecule metabolic process; macromolecule modification; protein modification process

References:
PMID 14702039, PMID 15489334, PMID 18669648, PMID 19690332, PMID 17974005, PMID 16959974, PMID 16572171, PMID 7788527, PMID 17218260, PMID 18819914, PMID 14581525

Protein: E3 ubiquitin-protein ligase NEDD4 (gene NEDD4, UniProt P46934, HMDBP09283, locus 15q); also called Cell proliferation-inducing gene 53 protein, NEDD-4, Neural precursor cell expressed developmentally down-regulated protein 4